A drug

Properties:
* Formula: C17H26ClNO. HCl
* Exact mass: 331.1470
* Mol weight: 332.30

Efficacy:
* Nootropic, H3 receptor inverse agonist/antagonist

Diseases:
* Narcolepsy

Targets:
* HRH3

Pathways of the targets:
* Neuroactive ligand-receptor interaction (hsa04080)

Metabolism:
* Enzyme: CYP2D6; CYP3A4

Class:
* Metabolizing enzyme substrate
* DG01644  CYP2D6 substrate
* DG01633  CYP3A/CYP3A4 substrate
* DG02913  CYP3A4 substrate

The drug described above: Pitolisant hydrochloride (JAN/USAN)
KEGG drug D11490
Also called: Wakix (TN)

Classification:
* Anatomical Therapeutic Chemical (ATC) classification > N NERVOUS SYSTEM > N07 OTHER NERVOUS SYSTEM DRUGS > N07X OTHER NERVOUS SYSTEM DRUGS > N07XX Other nervous system drugs > N07XX11 Pitolisant
* USP drug classification > Sleep Disorder Agents > Wakefulness Promoting Agents > Pitolisant
* Drug groups > Metabolizing enzyme substrate > DG01644  CYP2D6 substrate > DG03021  Pitolisant
* Drug groups > Metabolizing enzyme substrate > DG01633  CYP3A/CYP3A4 substrate > DG02913  CYP3A4 substrate > DG03021  Pitolisant
* Target-based classification of drugs > G Protein-coupled receptors > Rhodopsin family > Histamine > HRH3
* Drug metabolizing enzymes and transporters [br08309.html] > Drug metabolizing enzymes

Comment:
* Treatment of narcolepsy
* ATC code: N07XX11
* Chemical structure group: DG03021
* Product (DG03021): D11490<US>

Cross-references:
* CAS: 903576-44-3
* PubChem: 384585466
